Organism: Saccharomyces cerevisiae S288C
Source: CYC2008 curated catalogue

Subunits:
1. CHC1
2. CLC1

Method: Affinity Capture-Western
References: PMID 9171338

Complex: Clathrin